Organism: Homo sapiens
Source: PhosphoSitePlus regulatory sites

Modified sites with a known effect (2):
- Y95 phosphorylation: LFLKHVEyEVSSQRF | function: molecular association, regulation | process: transcription, induced | protein binding: IKKB (induced) | PMID 29180417
- Y126 phosphorylation: MLLHKFPyRMVPALP | domain PX | function: molecular association, regulation | process: transcription, induced | protein binding: IKKB (induced) | PMID 29180417

Protein: SNX8 (sorting nexin 8)
UniProt: Q9Y5X2
